EC 1.18.1.4: rubredoxin-NAD(P)+ reductase (BRENDA)
Reaction: 2 reduced rubredoxin + NAD(P)+ + H+ = 2 oxidized rubredoxin + NAD(P)H
Class: Oxidoreductases > Acting on iron-sulfur proteins as donors > With NAD+ or NADP+ as acceptor
Synonyms: NAD(P)-rubredoxin oxidoreductase, NAD(P)H-rubredoxin oxidoreductase, NROR, PF1197, reductase, rubredoxin-nicotinamide adenine dinucleotide (phosphate), rubredoxin-nicotinamide adenine dinucleotide (phosphate) reductase, rubredoxin-nicotinamide adenine dinucleotide phosphate reductase
KEGG pathways: Biosynthesis of secondary metabolites; Biosynthesis of type II polyketide products; Fatty acid degradation; Riboflavin metabolism
MetaCyc pathways: 5,6-dimethylbenzimidazole biosynthesis I (aerobic); bacterial bioluminescence; dibenzothiophene desulfurization; octane oxidation
BRENDA pathways: non-pathway related; octane oxidation

Protein in Pyrococcus furiosus: DSM 3638 [Ma 2001]; PF1197 (Q8U1K9) [Grunden 2005]; studied in [Ma 1999, Adams 2001]
Natural substrates and products in Pyrococcus furiosus: oxidized rubredoxin + NADPH -> reduced rubredoxin + NADP+ [Ma 2001]; 2 oxidized rubredoxin + NADPH -> 2 reduced rubredoxin + NADP+ + H+ (superoxide reductase mediates reduction of superoxide to hydrogen peroxide in an NADPH-dependent manner via a coupled reaction between NAD(P)H:rubredoxin oxidoreductase, rubredoxin, and superoxide reductase) [Grunden 2005]; 2 oxidized rubredoxin + NADH -> 2 reduced rubredoxin + NAD+ + H+ [Ma 1999]; 2 oxidized rubredoxin + NADPH -> 2 reduced rubredoxin + NADP+ + H+ (rubredoxin is the most efficient electron acceptor) [Ma 1999]
Substrates and products in Pyrococcus furiosus: 2 ferricytochrome c + NADH -> 2 ferrocytochrome c + NAD+ + H+ (cytochrome c from horse heart) [Ma 2001]; 2,6-dichloroindophenol + NADH -> reduced 2,6-dichloroindophenol + NAD+ + H+ [Ma 2001]; 5,5'-dithiobis(2-nitrobenzoic acid) + NADH -> ? [Ma 2001]; benzyl viologen + NADH -> reduced benzyl viologen + NAD+ [Ma 2001]; FAD + NADH -> FADH2 + NAD+ [Ma 2001]; Fe(III) citrate + NADH -> Fe(II) citrate + NAD+ [Ma 2001]; FMN + NADH -> FMNH2 + NAD+ [Ma 2001]; methyl viologen + NADH -> reduced methyl viologen + NAD+ + H+ [Ma 2001]; oxidized rubredoxin + NADH -> reduced rubredoxin + NAD+ (rubredoxin is the best substrate) [Ma 2001]; oxidized rubredoxin + NADPH <=> reduced rubredoxin + NADP+ + H+ [Ma 2001]; 2 oxidized rubredoxin + NADPH -> 2 reduced rubredoxin + NADP+ + H+ [Grunden 2005, Adams 2001]; oxidized benzyl viologen + NADH -> reduced benzyl viologen + NAD+ + H+ [Grunden 2005]; oxidized benzyl viologen + NADPH -> reduced benzyl viologen + NADP+ + H+ [Grunden 2005]; the enzyme does not reduce Pyrococcus furiosus ferredoxin [Ma 1999]; oxidized benzyl viologen + NADH -> reduced benzyl viologen + NAD+ [Ma 1999]; oxidized benzyl viologen + NADPH -> reduced benzyl viologen + NADP+ [Ma 1999]
Cofactors in Pyrococcus furiosus: FAD (enzyme contains FAD) [Ma 2001]; FMN [Ma 2001]; NADH [Ma 2001]; NADPH (preferred physiological electron donor) [Ma 2001]; FAD (essential for activity, can not be replaced by FMN) [Grunden 2005]
Metals and ions in Pyrococcus furiosus: no metals can be detected [Ma 1999]
Activators (+) in Pyrococcus furiosus: FAD (the enzyme contains one flavin adenine dinucleotide (FAD) molecule per mol) [Ma 1999]
KM in Pyrococcus furiosus: 0.005 mM for NADPH [Ma 2001]; 0.0095 mM for oxidized rubredoxin (25°C) [Ma 2001]; 0.034 mM for NADH [Ma 2001]; 0.05 mM for oxidized rubredoxin (80°C) [Ma 2001]; 0.0016 mM for oxidized rubredoxin (pH 8, 23°C, cosubstrate: NADPH) [Grunden 2005]; 0.037 mM for oxidized rubredoxin (pH 8, 80°C, cosubstrate: NADPH) [Grunden 2005]; 0.048 mM for NADPH (pH 8, 80°C, cosubstrate: benzyl viologen) [Grunden 2005]; 0.18 mM for NADH (pH 8, 80°C, cosubstrate: benzyl viologen) [Grunden 2005]; 5.5 mM for Oxidized benzyl viologen (pH 8, 80°C, cosubstrate: NADH) [Grunden 2005]; 0.005 mM for NADPH (pH 8.0, 80°C, cosubstrate benzyl viologen) [Ma 1999]; 0.01 mM for oxidized rubredoxin (pH 8.0, 80°C, cosubstrate NADPH) [Ma 1999]; 0.034 mM for NADH (pH 8.0, 80°C, cosubstrate benzyl viologen) [Ma 1999]; 0.05 mM for oxidized rubredoxin (pH 8.0, 80°C, cosubstrate: NADPH) [Ma 1999]
kcat in Pyrococcus furiosus: 258 s-1 for NADPH (pH 8, 80°C, cosubstrate: benzyl viologen) [Grunden 2005]; 350 s-1 for oxidized rubredoxin (pH 8, 23°C, cosubstrate: NADPH) [Grunden 2005]; 498 s-1 for NADH (pH 8, 80°C, cosubstrate: benzyl viologen) [Grunden 2005]; 1236 s-1 for Oxidized benzyl viologen (pH 8, 80°C, cosubstrate: NADH) [Grunden 2005]; 8980 s-1 for oxidized rubredoxin (pH 8, 80°C, cosubstrate: NADPH) [Grunden 2005]; 221 s-1 for oxidized rubredoxin (pH 8.0, 25°C, cosubstrate NADPH) [Ma 1999]; 341 s-1 for NADPH (pH 8.0, 80°C, cosubstrate: benzyl viologen) [Ma 1999]; 354 s-1 for NADH (pH 8.0, 80°C, cosubstrate: benzyl viologen) [Ma 1999]; 15000 s-1 for oxidized rubredoxin (pH 8.0, 80°C, cosubstrate NADPH) [Ma 1999]
kcat/KM in Pyrococcus furiosus: 225 mM-1 s-1 for Oxidized benzyl viologen (pH 8, 80°C, cosubstrate: NADH) [Grunden 2005]; 2770 mM-1 s-1 for NADH (pH 8, 80°C, cosubstrate: benzyl viologen) [Grunden 2005]; 5375 mM-1 s-1 for NADPH (pH 8, 80°C, cosubstrate: benzyl viologen) [Grunden 2005]; 218900 mM-1 s-1 for oxidized rubredoxin (pH 8, 23°C, cosubstrate: NADPH) [Grunden 2005]; 242700 mM-1 s-1 for oxidized rubredoxin (pH 8, 80°C, cosubstrate: NADPH) [Grunden 2005]; 10400 mM-1 s-1 for NADH (pH 8.0, 80°C, cosubstrate benzyl viologen) [Ma 1999]; 22050 mM-1 s-1 for oxidized rubredoxin (pH 8.0, 80°C, cosubstrate NADPH) [Ma 1999]; 68300 mM-1 s-1 for NADPH (pH 8.0, 80°C, cosubstrate benzyl viologen) [Ma 1999]; 300000 mM-1 s-1 for oxidized rubredoxin (pH 8.0, 80°C, cosubstrate NADPH) [Ma 1999]
Specific activity in Pyrococcus furiosus: 1000 µmol/min/mg [Ma 2001]; 20000 µmol/min/mg (pH 8.0, 80°C) [Ma 1999]
Function in Pyrococcus furiosus: physiological function (the enzyme is possibly a part of a defense mechanism against oxygen toxicity) [Adams 2001]
Expression in Pyrococcus furiosus: up-regulated (when the organism is grown on maltose plus S(0) the specific activity of the enzyme is highest under this growth condition, slightly lower on the maltose-only medium, and lower still in the three peptide-based media) [Adams 2001]
Localisation in Pyrococcus furiosus: cytoplasm [Ma 2001]
Subunits in Pyrococcus furiosus: monomer (1 * 45000, SDS-PAGE) [Ma 2001, Ma 1999]; x * 40000, SDS-PAGE [Grunden 2005]; x * 39900, calculated from sequence [Grunden 2005]
Molecular weight in Pyrococcus furiosus: 45000 Da (gel filtration) [Ma 2001]; 39900 Da (x * 39900, calculated from sequence) [Grunden 2005]; 40000 Da (x * 40000, SDS-PAGE) [Grunden 2005]; 45000 Da (1 * 45000, SDS-PAGE) [Ma 1999]; 51000 Da (gel filtration) [Ma 1999]
pH optimum in Pyrococcus furiosus: 7-8 [Ma 2001]; 8 (assay at) [Grunden 2005, Adams 2001]
Temperature optimum in Pyrococcus furiosus: 80 °C (above) [Ma 2001]; 80 °C (assay at) [Ma 1999]
Temperature range in Pyrococcus furiosus: 25-80 °C (about 70fold increase in kcat/Km for oxidized rebredoxin increases from 25°C to 80°C) [Ma 1999]
Thermal stability in Pyrococcus furiosus: 80 °C (12 h, 50% loss of activity) [Ma 1999]; 95 °C (2 h, 50% loss of activity) [Ma 1999]
Cloning in Pyrococcus furiosus: expression in Escherichia coli [Grunden 2005]
Names used in Pyrococcus furiosus: NROR [Grunden 2005, Ma 1999, Adams 2001]; PF1197 [Grunden 2005]; NADPH:rubredoxin oxidoreductase [Adams 2001]

Protein in Entamoeba histolytica: studied in [Cabeza 2015]
Substrates and products in Entamoeba histolytica: the enzyme has no activity with ferredoxins, flavodoxins, and thioredoxins [Cabeza 2015]; oxidized Clostridium pasteurianum rubredoxin + NADH -> reduced Clostridium pasteurianum rubredoxin + NAD+ + H+ [Cabeza 2015]; oxidized Clostridium pasteurianum rubredoxin + NADPH -> reduced Clostridium pasteurianum rubredoxin + NADP+ + H+ [Cabeza 2015]; oxidized flavodiiron protein + NADH -> reduced flavodiiron protein + NAD+ + H+ [Cabeza 2015]; oxidized flavodiiron protein + NADPH -> reduced flavodiiron protein + NADP+ + H+ [Cabeza 2015]; oxidized Pyrococcus furiosus rubredoxin + NADH -> reduced Pyrococcus furiosus rubredoxin + NAD+ + H+ [Cabeza 2015]; oxidized Pyrococcus furiosus rubredoxin + NADPH -> reduced Pyrococcus furiosus rubredoxin + NADP+ + H+ [Cabeza 2015]; oxidized rubrerythrin + NADH -> reduced rubrerythrin + NAD+ + H+ [Cabeza 2015]; oxidized rubrerythrin + NADPH -> reduced rubrerythrin + NADP+ + H+ [Cabeza 2015]
Cofactors in Entamoeba histolytica: FAD [Cabeza 2015]; NADH (the catalytic efficiency exhibited by this enzyme for NADH is higher than for NADPH) [Cabeza 2015]; NADPH (the catalytic efficiency exhibited by this enzyme for NADH is higher than for NADPH) [Cabeza 2015]
Inhibitors (-) in Entamoeba histolytica: no substrate inhibition at high NAD(P)H (up to 0.3 mM) [Cabeza 2015]
KM in Entamoeba histolytica: 0.0028 mM for oxidized Clostridium pasteurianum rubredoxin (with NADPH as cosubstrate, at pH 7.0 and 30°C) [Cabeza 2015]; 0.0032 mM for oxidized Pyrococcus furiosus rubredoxin (with NADPH as cosubstrate, at pH 7.0 and 30°C) [Cabeza 2015]; 0.0043 mM for oxidized Clostridium pasteurianum rubredoxin (with NADH as cosubstrate, at pH 7.0 and 30°C) [Cabeza 2015]; 0.0052 mM for oxidized Pyrococcus furiosus rubredoxin (with NADH as cosubstrate, at pH 7.0 and 30°C) [Cabeza 2015]
kcat in Entamoeba histolytica: 3-6 s-1 for oxidized Clostridium pasteurianum rubredoxin (with NADH as cosubstrate, at pH 7.0 and 30°C) [Cabeza 2015]; 9.6 s-1 for oxidized Pyrococcus furiosus rubredoxin (with NADPH as cosubstrate, at pH 7.0 and 30°C) [Cabeza 2015]; 13.9 s-1 for oxidized Clostridium pasteurianum rubredoxin (with NADPH as cosubstrate, at pH 7.0 and 30°C) [Cabeza 2015]; 69.4 s-1 for oxidized Pyrococcus furiosus rubredoxin (with NADH as cosubstrate, at pH 7.0 and 30°C) [Cabeza 2015]
kcat/KM in Entamoeba histolytica: 3000 mM-1 s-1 for oxidized Pyrococcus furiosus rubredoxin (with NADPH as cosubstrate, at pH 7.0 and 30°C) [Cabeza 2015]; 5000 mM-1 s-1 for oxidized Clostridium pasteurianum rubredoxin (with NADPH as cosubstrate, at pH 7.0 and 30°C) [Cabeza 2015]; 8400 mM-1 s-1 for oxidized Clostridium pasteurianum rubredoxin (with NADH as cosubstrate, at pH 7.0 and 30°C) [Cabeza 2015]; 13000 mM-1 s-1 for oxidized Pyrococcus furiosus rubredoxin (with NADH as cosubstrate, at pH 7.0 and 30°C) [Cabeza 2015]
Source tissue in Entamoeba histolytica: trophozoite [Cabeza 2015]
Subunits in Entamoeba histolytica: monomer (1 * 50000, SDS-PAGE) [Cabeza 2015]; monomer (1 * 49700, calculated from amino acid sequence) [Cabeza 2015]
Molecular weight in Entamoeba histolytica: 41000 Da (gel filtration) [Cabeza 2015]
pH optimum in Entamoeba histolytica: 7 [Cabeza 2015]
Temperature optimum in Entamoeba histolytica: 30 °C [Cabeza 2015]
pI in Entamoeba histolytica: 8.2 (calculated from amino acid sequence) [Cabeza 2015]
Cloning in Entamoeba histolytica: expressed in Escherichia coli BL21(DE3) cells [Cabeza 2015]
Purification in Entamoeba histolytica: HiTrap IMAC-Ni2+ column chromatography [Cabeza 2015]
Names used in Entamoeba histolytica: NAD(P)H-dependent rubredoxin reductase [Cabeza 2015]; NROR [Cabeza 2015]

Protein in Entamoeba histolytica HM1-IMSS: studied in [Cabeza 2015]
Substrates and products in Entamoeba histolytica HM1-IMSS: the enzyme has no activity with ferredoxins, flavodoxins, and thioredoxins [Cabeza 2015]; oxidized Clostridium pasteurianum rubredoxin + NADH -> reduced Clostridium pasteurianum rubredoxin + NAD+ + H+ [Cabeza 2015]; oxidized Clostridium pasteurianum rubredoxin + NADPH -> reduced Clostridium pasteurianum rubredoxin + NADP+ + H+ [Cabeza 2015]; oxidized flavodiiron protein + NADH -> reduced flavodiiron protein + NAD+ + H+ [Cabeza 2015]; oxidized flavodiiron protein + NADPH -> reduced flavodiiron protein + NADP+ + H+ [Cabeza 2015]

References:
[Ma 2001] Ma, K.; Adams, M.W.W. NAD(P)H:rubredoxin oxidoreductase from Pyrococcus furiosus (2001), Methods Enzymol., 334, 55-62.
[Grunden 2005] Grunden, A.M.; Jenney, F.E.; Ma, K.; Ji, M.; Weinberg, M.V.; Adams, M.W. In vitro reconstitution of an NADPH-dependent superoxide reduction pathway from Pyrococcus furiosus (2005), Appl. Environ. Microbiol., 71, 1522-1530.
[Ma 1999] Ma, K.; Adams, M.W. A hyperactive NAD(P)H:rubredoxin oxidoreductase from the hyperthermophilic archaeon Pyrococcus furiosus (1999), J. Bacteriol., 181, 5530-5533.
[Cabeza 2015] Cabeza, M.; Guerrero, S.; Iglesias, A.; Arias, D. New enzymatic pathways for the reduction of reactive oxygen species in Entamoeba histolytica (2015), Biochim. Biophys. Acta, 1850, 1233-1244 .
[Adams 2001] Adams, M.; Holden, J.; Menon, A.; Schut, G.; Grunden, A.; Hou, C.; Hutchins, A.; Jenney F.E., J.; Kim, C.; Ma, K.; Pan, G.; Roy, R.; Sapra, R.; Story, S.; Verhagen, M. Key role for sulfur in peptide metabolism and in regulation of three hydrogenases in the hyperthermophilic archaeon Pyrococcus furiosus (2001), J. Bacteriol., 183, 716-724 .